Regulated operon: ypwA
Species: Bacillus subtilis 168
Database: DBTBS 4.1

Genes
Genes Synonyms Direction Genome position Function COG ID
ypwA
- 2320355..2321860 COG2317E

Operon evidence: Genome analysis
Reference: Genbank L77246
Comments: The stem-loop proposed in Genbank L77246 was not found using mfold.

Promoters

No Data

Terminator

No Data
